Organism: Legionella pneumophila subsp. pneumophila (strain Philadelphia 1 / ATCC 33152 / DSM 7513)

Sub-pathway: (R)-pantoate from 3-methyl-2-oxobutanoate
Step 1 of 2: 3-methyl-2-oxobutanoate hydroxymethyltransferase, gene panB (lpg2661), UniProt Q5ZS58, EC 2.1.2.11
  (6R)-5,10-methylene-5,6,7,8-tetrahydrofolate + 3-methyl-2-oxobutanoate + H2O = 2-dehydropantoate + (6S)-5,6,7,8-tetrahydrofolate [RHEA:11824]
  Cofactors: Mg(2+)
  Location: Cytoplasm
  Evidence for the pathway: by sequence model

Sub-pathway: beta-alanine from L-aspartate
Step 1 of 1: Aspartate 1-decarboxylase, gene panD (lpg2929), UniProt Q5ZRF3, EC 4.1.1.11
  L-aspartate + H(+) = beta-alanine + CO2 [RHEA:19497]
  Cofactors: pyruvate
  Location: Cytoplasm
  Evidence for the pathway: by sequence model

Sub-pathway: (R)-pantothenate from (R)-pantoate and beta-alanine
Step 1 of 1: Pantothenate synthetase, gene panC (lpg2662), UniProt Q5ZS57, EC 6.3.2.1
  (R)-pantoate + beta-alanine + ATP = (R)-pantothenate + AMP + diphosphate + H(+) [RHEA:10912]
  Location: Cytoplasm
  Evidence for the pathway: by sequence model

Pathway: (R)-pantothenate biosynthesis (cofactor biosynthesis) in Legionella pneumophila subsp. pneumophila (strain Philadelphia 1 / ATCC 33152 / DSM 7513).
